Organism: Mus musculus
Source: TRRUST v2
Content: regulatory links found by sentence-based text mining and checked by hand

Targets, direction not stated (1):
- Fgf10 (fibroblast growth factor 10): PMID 22411555

Transcription factor: Ldb2 (LIM domain binding 2)
